A biochemical reaction

[Equation]
2-C-Methyl-D-erythritol 4-phosphate + CTP <=> 4-(Cytidine 5'-diphospho)-2-C-methyl-D-erythritol + Diphosphate

[Compounds]
  Diphosphate (C00013, H4P2O7)
  CTP (C00063, C9H16N3O14P3)
  2-C-Methyl-D-erythritol 4-phosphate (C11434, C5H13O7P)
  4-(Cytidine 5'-diphospho)-2-C-methyl-D-erythritol (C11435, C14H25N3O14P2)

[Substrate-product pairs]
  2-C-Methyl-D-erythritol 4-phosphate / 4-(Cytidine 5'-diphospho)-2-C-methyl-D-erythritol (RC00002)

[Pathways]
  Terpenoid backbone biosynthesis (map00900)
  Metabolic pathways (map01100)
  Biosynthesis of secondary metabolites (map01110)

[Modules]
  C5 isoprenoid biosynthesis, non-mevalonate pathway (M00096)

Name of this reaction: CTP: 2-C-methyl-D-erythritol 4-phosphate cytidylyltransferase
KEGG reaction R05633

[Enzymes]
  2-C-methyl-D-erythritol 4-phosphate cytidylyltransferase (EC 2.7.7.60)

[Orthologs]
  2-C-methyl-D-erythritol 4-phosphate cytidylyltransferase (ispD, K00991): Arabidopsis ISPD; E. coli ispD
  2-C-methyl-D-erythritol 4-phosphate cytidylyltransferase / 2-C-methyl-D-erythritol 2,4-cyclodiphosphate synthase (ispDF, K12506)

[Cross-references]
  RHEA: 13432
